MNXR149560: (3R)-3-isopropenyl-6-oxoheptanoate:CoA ligase (ADP-forming)

Reaction: 4 H(+) + (3R)-3-isopropenyl-6-oxoheptanoate + ATP + CoA = ADP + (3R)-3-isopropenyl-6-oxoheptanoyl-CoA + phosphate
Mass and charge balanced.
EC numbers: 6.2.1; 6.2.1.-

The same reaction in each source database:
- MetaCyc RXN-9406: (3R)-3-isopropenyl-6-oxoheptanoate + coenzyme A + ATP => (3R)-3-isopropenyl-6-oxoheptanoyl-CoA + ADP + phosphate
- ModelSEED rxn04262 ((3R)-3-isopropenyl-6-oxoheptanoate:CoA ligase (ADP-forming); R06396): ATP + CoA + (3R)-3-Isopropenyl-6-oxoheptanoate = ADP + Phosphate + (3R)-3-Isopropenyl-6-oxoheptanoyl-CoA
- ModelSEED rxn25548 (RXN-9406.c; (3R)-3-isopropenyl-6-oxoheptanoate:CoA ligase (ADP-forming)): ATP + CoA + (3R)-3-Isopropenyl-6-oxoheptanoate = ADP + Phosphate + (3R)-3-Isopropenyl-6-oxoheptanoyl-CoA
